Regulon: EutR regulon
Organism: Sinorhizobium meliloti 1021
Source: RegPrecise 3
Regulator type: Transcription factor
Size: 6 genes in 2 operons
Method: comparative genomics reconstruction; positions are relative to the first gene's start codon
Biological process: Ethanolamine utilization
Effector: Ethanolamine
Regulator family: RpiR
Regulator locus tag: SMc01602
Regulog: EutR - Rhizobiales

Regulated operons:
Operon eutR
  Sites: TGTGAAGAGAATTCTTCACG at -137 (score 5.6); ACTGAAACGATCTTTTCAAA at -95 (score 5.6)
  eutR (SMc01602): Transcriptional regulator of ethanolamine utilization, RpiR family
Operon eutA-eutT-eutB-eutX-eutY
  Sites: TTTGAAAAGATCGTTTCAGT at -95 (score 5.6); CGTGAAGAATTCTCTTCACA at -53 (score 5.6)
  eutA (SMc01600): putative N-formylglutamate amidohydrolase family protein
  eutT (SMc01597): Ethanolamine permease, APC family
  eutB (SMc01594): glutamine synthetase family protein
  eutX (SMc01588): Aldehyde dehydrogenase (EC 1.2.1.3)
  eutY (SMc01582): Alcohol dehydrogenase (EC 1.1.1.1)
